COX assembly mitochondrial protein homolog (gene CMC1, UniProt Q3SZM6, BMDBP01925)

Organism: Bos taurus
Type: enzyme
General function: Involved in copper ion binding
Specific function: Required for mitochondrial cytochrome c oxidase (COX) assembly and respiration. Binds copper. May be involved in copper trafficking and distribution to mitochondrial COX and SOD1

Associated metabolites:
Copper